Brassinosteroid signaling

Organism: Oryza sativa
Source: Plant Reactome R-OSA-5632095; GO: brassinosteroid mediated signaling pathway (GO:0009742)

Part of: Regulation of seed size; Hormone signaling, transport, and metabolism

Brassinosteroids bind to a transmembrane receptor kinase (BRI1). Through a signal transduction pathway of phosphorylations and dephosphorylations BRI1 mediates the Brassinosteroid signal to BZR1 family of transcription factors (BZR1 /BES) which promote or repress gene expression.
PMID: 24667992, 23761349, 23993372, 25139830

Steps, following the curated links (steps without a link are placed after those that make their inputs):

Step 1. Dissociation of BKI1
Dissociation of BRKI1 fro BRI1 in the presence of Brassinosteroid
BRI1/BKI1 complex [plasma membrane] → BKI1 (LOC_Os09g28550) [cytosol] + BRI1 [plasma membrane]
Activators (+): Brassinosteroid [plasma membrane]
Where:
  BRI1/BKI1 complex = complex of BKI1 (LOC_Os09g28550), BRI1

Step 2. BR binds to BRI and BRI and BAK1 complex is formed
BR directly binds to the extracellular domain of BRI1 creating a surface for dimerization with the co-receptor kinase BRI1-ASSOCIATED RECEPTOR KINASE1 (BAK1). BR is reported as the ‘molecular glue’ that bring together BRI1 and BAK1. These kinases are activated by squential transphosphorylation between the kinase domains of BRI1 and BAK1, and BRI1 in turn phosphorylates plasma membrane-anchored cytoplasmic kinase, BRASSINOSTEROID-SIGNALING KINASE1 (BSK1) (OsBSK1 is identified on the At gene orthology).
BRI1 + BAK1 + Brassinosteroid → BRI1/BR/BAK1 complex
Location: plasma membrane
Where:
  BAK1 = any of BAK1 like (LOC_Os04g38480) (OsI_16145), BAK1 like (LOC_Os08g07760), BAK1 like (LOC_Os08g07890) (ORK1)
  BRI1/BR/BAK1 complex = complex of BAK1, Brassinosteroid, BRI1

Step 3. transphosphorylation of BRI1 and BAK 1
activation of BRI 1 and BAK1 kinases bytransphosphorylation
BRI1/BR/BAK1 complex → activated BRI1/BR/BAK1 complex by transphosphorylation
Location: plasma membrane
Enzyme or catalyst: activated BRI1/BR/BAK1 complex by transphosphorylation, protein serine/threonine kinase activity (EC 2.7.11.-)
Where:
  activated BRI1/BR/BAK1 complex by transphosphorylation = complex of Brassinosteroid, Phospho BRI1, Phospho BAK 1
  Phospho BRI1: with O-phospho-L-serine
  Phospho BAK 1 = any of Phospho BAK 1 (OsI_16145), Phospho BAK1
  Phospho BAK 1 (OsI_16145): with O-phospho-L-serine
  Phospho BAK1: with O-phospho-L-serine

Step 4. BKT1 is phosphorylated
BKI1 (LOC_Os09g28550) → Phospho BKI1
Location: cytosol
Enzyme or catalyst: activated BRI1/BR/BAK1 complex by transphosphorylation [plasma membrane], protein serine/threonine kinase activity (EC 2.7.11.-)
Where:
  Phospho BKI1: with O-phospho-L-serine

Step 5. 14-3-3 binds Phospho BKT1
Interaction between 14-3-3 and Phosphorylated BKI1 positively regulated BR signaling
14-3-3 + Phospho BKI1 → 14-3-3/Phospho BKI1 complex
Location: cytosol
Where:
  14-3-3 = any of 14-3-3 (LOC_Os03g50290) (GF14F), 14-3-3 (LOC_Os01g11110) (GF14G), 14-3-3 (LOC_Os02g36974) (GF14E), 14-3-3 (LOC_Os04g38870) (GF14B), GF14C, 14-3-3 (LOC_Os08g37490) (GF14A), 14-3-3 (LOC_Os11g34450) (GF14D), 14-3-3 (LOC_Os11g39540) (GF14H)
  14-3-3/Phospho BKI1 complex = complex of 14-3-3, Phospho BKI1

Step 6. 14-3-3 retains Phospho BZR/BES in cytosol
Phosphorylated BZR1 and BES1 do not bind DNA but are retained by 14-3-3 proteins in the cytosol Phosphorylated BKI complexing with 14-3-3 proteins negatively regulates 14-3-3 mediated stabilization of phosphorylated BZR1/BES
14-3-3 + phosphoprylated BZR/BES → 14-3-3/Phosphorylated BZR complex
Location: cytosol
Negative regulators: 14-3-3/Phospho BKI1 complex
Where:
  phosphoprylated BZR/BES = any of Phospho BES (BZR1), Phospho BZR1 (BZR4), Phospho BZR1 (BZR2)
  Phospho BES (BZR1): with O-phospho-L-serine
  Phospho BZR1 (BZR4): with O-phospho-L-serine
  Phospho BZR1 (BZR2): with O-phospho-L-serine
  14-3-3/Phosphorylated BZR complex = complex of 14-3-3, phosphoprylated BZR/BES

Step 7. OsBSK is phosphorylated
BRI1 and BAK1 activated by the sequential transphosphorylation between the kinase domains of the kinases, and the kinase domain of the activated BRI1 in turn phosphorylates the plasma membrane-anchored cytoplasmic kinase, BRASSINOSTEROID-SIGNALING KINASE1 (BSK1). OsBSK1 is inferred from Arabidopsis BSK1 from orthology
OsBSK → phosphorylated OsBSK
Location: plasma membrane
Enzyme or catalyst: activated BRI1/BR/BAK1 complex by transphosphorylation, protein serine/threonine kinase activity (EC 2.7.11.-)
Where:
  OsBSK = any of OsBSK1 (LOC_Os04g58750), OsBSK1 (LOC_Os10g39670) (BSK1-2), OsBSK1 (LOC_Os03g04050) (Os03g0132800), OsBSK1 (LOC_Os10g42110) (Os10g0571300)
  phosphorylated OsBSK = any of Phospho BSK1 (Os10g0571300), Phospho BSK1 (Os03g0132800), Phospho BSK1 (BSK1-2), Phospho BSK1
  Phospho BSK1 (Os10g0571300): with O-phospho-L-serine
  Phospho BSK1 (Os03g0132800): with O-phospho-L-serine
  Phospho BSK1 (BSK1-2): with O-phospho-L-serine
  Phospho BSK1: with O-phospho-L-serine

Step 8. OsBSU is phosphorylated
phosphorylated BSK1, phosphorylates the BRI1-SUPPRESSOR1 (BSU1), which in its phosphorylated active state is a phosphatase which can dephosphorylate GSK (a negative regulator of BZR1)
OsBSU → Phosphorylated OsBSU
Location: cytosol
Enzyme or catalyst: phosphorylated OsBSK [plasma membrane], protein serine/threonine kinase activity (EC 2.7.11.-)
Where:
  OsBSU = any of OsBSU (LOC_Os05g05240) (BSL1), OsBSU (LOC_Os12g42310) (BSL2)
  Phosphorylated OsBSU = any of Phospho OsBSU (BSL2), Phospho OsBSU (BSL1)
  Phospho OsBSU (BSL2): with O-phospho-L-serine
  Phospho OsBSU (BSL1): with O-phospho-L-serine

Step 9. phosphorylated BSU transported to nucleus
Phosphorylated OsBSU [cytosol] → Phosphorylated OsBSU [nucleoplasm]

Step 10. Phospho GSK is dephosphorylated
phosphorylated GSK → GSK
Location: nucleoplasm
Enzyme or catalyst: Phosphorylated OsBSU, phosphatase activity (EC 3.1.3)
Where:
  phosphorylated GSK = any of GSK1 (LOC_Os01g10840), GSK1 (LOC_Os02g14130)
  GSK = any of GSK1 (LOC_Os01g10840), GSK1 (LOC_Os02g14130)

Step 11. Phospho BZR/BES is dephosphorylated
PP2A activate transcription factor family BZR/BES by dephosphorylation
phosphoprylated BZR/BES → BZR/BES
Location: nucleoplasm
Enzyme or catalyst: PP2A, phosphoprotein phosphatase activity (EC 3.1.3.55)
Where:
  BZR/BES = any of BES like (LOC_Os07g39220) (BZR1), BZR1 (LOC_Os01g10610) (BZR2), BZR1 (LOC_Os02g13900) (BZR4)
  PP2A = any of PP2A-Like (LOC_Os03g07150) (Os03g0167700), PP2A-like (LOC_Os01g49690) (Os01g0691700), PP2A-like (LOC_Os02g13110) (Os02g0224200), PP2A-like (LOC_Os03g47790) (Os03g0681800), PP2A-like (LOC_Os03g62730) (Os03g0844500), PP2A-like (LOC_Os06g36770) (Os06g0563300), PP2A-like (LOC_Os09g11230) (Os09g0284200), PP2A-like (LOC_Os10g33680) (Os10g0476600), PP2A-like (LOC_Os11g04520) (Os11g0141000), PP2A1 (LOC_Os06g36770), PP2A2 (LOC_Os03g59060), PP2A3 (LOC_Os02g12580), PP2A4 (LOC_Os10g27050)
Followed by: step 12

Step 12. Transcription of LIC
LIC( LEAF and TILLER ANGLE INCREASED CONTROLLER), when activated by dephosphorylation, binds to the BZR1 promoter and represses BZR1 transcription. On the other hand, the LIC gene is the direct target of BZR1, which downregulates the expression of LIC. This antagonistic transcriptional regulation is BR dose-dependent; at lower levels of BR, BZR is more prominent, and at higher levels of BR, LIC is activated to break the the BR response
Outputs: OsLIC
Location: nucleoplasm
Negative regulators: BZR/BES
PMID: 24667992, 22570626

Step 13. Transcription of BZR
LIC( LEAF and TILLER ANGLE INCREASED CONTROLLER), when activated by dephosphorylation, binds to the BZR1 promoter and represses BZR1 transcription. On the other hand, the LIC gene is the direct target of BZR1, which downregulates the expression of LIC. This antagonistic transcriptional regulation is BR dose-dependent; at lower levels of BR, BZR is more prominent, and at higher levels of BR, LIC is activated to break the the BR response
Outputs: BZR/BES
Location: nucleoplasm
Negative regulators: OsLIC
PMID: 24667992, 22570626

Step 14. BZR/BES is phosphorylated
BZR/BES → phosphoprylated BZR/BES
Location: nucleoplasm
Enzyme or catalyst: phosphorylated GSK, protein serine/threonine kinase activity (EC 2.7.11.-)
Activators (+): 14-3-3/Phosphorylated BZR complex [cytosol]

Step 15. Phosphorylated BZR/BES transportd to the cytosol
phosphoprylated BZR/BES [nucleoplasm] → phosphoprylated BZR/BES [cytosol]

Step 16. Transcription of DLT
Transcription of DLT is repressed by BZR
Outputs: DLT (LOC_Os06g03710)
Location: nucleoplasm
Negative regulators: BZR/BES
PMID: 22685166, 19220793

Step 17. DLT induced transcription
Outputs: DLT induced genes
Location: nucleoplasm
Activators (+): DLT (LOC_Os06g03710)
Negative regulators: phosphorylated GSK

Step 18. transcription of ILI1
OsILI1 and OsIBH1 interact with each other to regulate rice leaf angle antagonistically. OsBZR1 directly binds to the promoter of these two genes to induce OsILI1, but represses OsIBH1 expression.
LIC directly negatively regulated transcription target genes of BZR such as INCREASED LEAF INCLINATION 1 (ILI1) to oppose the action of BZR1
Outputs: ILI (LOC_Os04g54900) (BHLH154)
Location: nucleoplasm
Activators (+): BZR/BES
Negative regulators: OsLIC
PMID: 24667992, 23993372, 22570626

Step 19. transcription of IBH1
OsILI1 and OsIBH1 interact with each other to regulate rice leaf angle antagonistically. OsBZR1 directly binds to the promoter of these two genes to induce OsILI1, but represses OsIBH1 expression.
Outputs: IBH1 (LOC_Os04g56500)
Location: nucleoplasm
Activators (+): OsLIC
Negative regulators: BZR/BES | ILI (LOC_Os04g54900) (BHLH154)
PMID: 24667992, 23993372

Step 20. BZR recruits TPR
EAR domain of BZR binds to TPR to manifest TPL/TPR mediated repression of trandcription
BZR/BES + TPL/TPR → BZR/TPR
Location: nucleoplasm
Where:
  TPL/TPR = any of TPL/TPR1 (Os01g0254100), TPL/TPR2, TPR3 (LOC_Os03g14980)
  BZR/TPR = complex of BZR/BES, TPL/TPR
PMID: 24938363, 25139830

Step 21. Transcription suppression by BZR
EAR domain of BZR binds to TPR to manifest TPL/TPR mediated repression of trandcription
Outputs: BZR suppressed genes
Location: nucleoplasm
Activators (+): BZR/TPR
PMID: 24938363, 25139830

Step 22. BZR interacts with PIF4
BZR1 and homologous BZR2/BES1 interact with the bHLH factor phytochrome interacting factor4 (PIF4) to activate BR induced genes (inferred Arabidopsis)
BZR/BES + PIF4 like → BZR/PIF4
Location: nucleoplasm
Where:
  PIF4 like = any of PIF like (LOC_Os12g41650) (Os12g0610200), PIF like (LOC_Os07g05010) (Os07g0143200), PIF like (LOC_Os03g56950) (PIL13), putative PIF4 (Os03g0639300)
  BZR/PIF4 = complex of BZR/BES, PIF4 like
PMID: 24938363, 22820378, 25085420

Step 23. BIM1 like interacts with BZR
BIM1 like + BZR/BES → BZR/BIM1
Location: nucleoplasm
Where:
  BIM1 like = any of BIM1 like (LOC_Os09g29930), BIM1 like (Os09g0475400)
  BZR/BIM1 = complex of BIM1 like, BZR/BES

Step 24. Transcription activation by BZR
Interaction of BZR with BIM1 prmotes BZR induced transcription activation
BZR1 and homologous BZR2/BES1 interact with the bHLH factor phytochrome interacting factor4 (PIF4) to activate BR induced genes (inferred Arabidopsis)
Outputs: BZR activated genes
Location: nucleoplasm
Activators (+): BZR/PIF4 | BZR/BIM1
PMID: 23763263, 24938363, 22820378, 25085420

Step 25. Transcription of WRKY
Transcription of WRKY 11, 15, 18, 40, 60, which are negative regulators of immunity is upregulated by BZR1
Outputs: WRKY
Location: nucleoplasm
Activators (+): BZR/BES
Where:
  WRKY = any of WRKY 11 (LOC_Os01g436500) (Os01g0626400), WRKY15 (LOC_Os01g46800) (Os01g0656400), WRKY18, WRKY40 (LOC_Os11g02530) (Os11g0117500), WRKY60 (LOC_Os03g454500
PMID: 24381244, 25278266, 25139830

Step 26. LIC induced transcription
LIC( LEAF and TILLER ANGLE INCREASED CONTROLLER), when activated by dephosphorylation, binds to the BZR1 promoter and represses BZR1 transcription. On the other hand, the LIC gene is the direct target of BZR1, which downregulates the expression of LIC. This antagonistic transcriptional regulation is BR dose-dependent; at lower levels of BR, BZR is more prominent, and at higher levels of BR, LIC is activated to break the the BR response
Outputs: LIC induced genes
Location: nucleoplasm
Activators (+): OsLIC
Negative regulators: phosphorylated GSK
PMID: 24667992, 22570626

Participating genes (52): A3A4X1, BHLH154, BKI1, BSK1-2, BSL1, BSL2, BZR1, BZR2, BZR4, DLT, GF14A, GF14B, GF14C, GF14D, GF14E, GF14F, GF14G, GF14H, IBH1, LIC, LOC_Os09g29930, ORK1, Os01g0626400, Os01g0656400, Os01g0691700, Os02g0224200, Os03g0132800, Os03g0167700, Os03g0639300, Os03g0681800, Os03g0844500, Os06g0563300, Os07g0143200, Os09g0284200, Os09g0475400, Os10g0476600, Os10g0571300, Os11g0117500, Os11g0141000, Os12g0610200, PIL13, PP2A1, PP2A2, PP2A4, Q0JPS3, Q259U8, Q5JL97, Q7Y0A8, TPR1, TPR2, TPR3, WRKY18
Oryza sativa Indica Group genes: BAK1, OsI_16145, PP2A3